phosphinothricin tripeptide acetyl hydrolase
KEGG ortholog K12915
Symbol: dea

## Reactions catalysed
- N-Acetylphosphinothricin + H2O <=> L-Phosphinothricin + Acetate (R08874)
- N-Acetylbialaphos + H2O <=> Bialaphos + Acetate (R08876)

## Pathways
- Phosphonate and phosphinate metabolism (map00440)
- Biosynthesis of secondary metabolites (map01110)

## References
- Metcalf WW and van der Donk WA. Biosynthesis of phosphonic and phosphinic acid natural products. Annu Rev Biochem 78:65-94 (2009) doi:10.1146/annurev.biochem.78.091707.100215
